Organism: Homo sapiens
Source: miRTarBase
Content: experimentally tested microRNA to target interactions; genes are those of the organism named

Weak evidence from HITS-CLIP, PMID 19536157 (4):
TRIM27, KCNK1, RWDD2A, STYK1

Weak evidence from HITS-CLIP, PMID 21572407 (3):
- MMADHC (metabolism of cobalamin associated D)
- WDR17 (WD repeat domain 17)
- KLHL23 (kelch like family member 23)

Weak evidence from HITS-CLIP, PMID 23313552 (9):
- ADAM9 (ADAM metallopeptidase domain 9)
- BLTP3A (bridge-like lipid transfer protein family member 3A)
- C21orf58 (chromosome 21 open reading frame 58)
- PTPN12 (protein tyrosine phosphatase non-receptor type 12)
- RNMT (RNA guanine-7 methyltransferase)
- SRSF2 (serine and arginine rich splicing factor 2)
- TM9SF3 (transmembrane 9 superfamily member 3)
- TSLIG3B (tRNA splicing ligase complex subunit 3B)
- USP9Y (ubiquitin specific peptidase 9 Y-linked)

Weak evidence from HITS-CLIP, PMID 23824327 (12):
FKBP9, GDPD1, CERS4, ZDHHC15, WWC3, GRIK3, PLXNA4, UNC5B, P2RY1, RPH3A, PHAX, RBM3

Weak evidence from HITS-CLIP, PMID 24906430 (1):
BDH1

Weak evidence from HITS-CLIP, PMID 28735896 (1):
AIRE

Weak evidence from PAR-CLIP, HITS-CLIP, PMID 21572407 (2):
CRPPA, PAX5

Weak evidence from PAR-CLIP, PMID 20371350 (11):
- ADO (2-aminoethanethiol dioxygenase)
- ALYREF (Aly/REF export factor)
- BACH1 (BTB domain and CNC homolog 1)
- FAM229B (family with sequence similarity 229 member B)
- GOLGA4 (golgin A4)
- LANCL1 (LanC like glutathione S-transferase 1)
- ORC4 (origin recognition complex subunit 4)
- SEPHS1 (selenophosphate synthetase 1)
- SHLD2 (shieldin complex subunit 2)
- TNRC6C (trinucleotide repeat containing adaptor 6C)
- TUBB2A (tubulin beta 2A class IIa)

Weak evidence from PAR-CLIP, PMID 21572407 (15):
- CERCAM (cerebral endothelial cell adhesion molecule)
- SRSF10 (serine and arginine rich splicing factor 10)
- ADH4 (alcohol dehydrogenase 4 (class II), pi polypeptide)
- USP25 (ubiquitin specific peptidase 25)
- JAZF1 (JAZF zinc finger 1)
- PAFAH1B2 (platelet activating factor acetylhydrolase 1b catalytic subunit 2)
- ENOX2 (ecto-NOX disulfide-thiol exchanger 2)
- LINC00955 (long independently transcribed non-coding RNA 955)
- PROX1 (prospero homeobox 1)
- SMU1 (SMU1 DNA replication regulator and spliceosomal factor)
- MGAT4C (MGAT4 family member C)
- DNAJB4 (DnaJ heat shock protein family (Hsp40) member B4)
- UBE2A (ubiquitin conjugating enzyme E2 A)
- CREBL2 (cAMP responsive element binding protein like 2)
- AGO2 (argonaute RISC catalytic component 2)

Weak evidence from PAR-CLIP, PMID 22012620 (6):
- ARHGEF17 (Rho guanine nucleotide exchange factor 17)
- FKBP5 (FKBP prolyl isomerase 5)
- GALNT7 (polypeptide N-acetylgalactosaminyltransferase 7)
- IFNGR2 (interferon gamma receptor 2)
- MOGAT1 (monoacylglycerol O-acyltransferase 1)
- ZNF134 (zinc finger protein 134)

Weak evidence from PAR-CLIP, PMID 23446348 (9):
- EIF1AX (eukaryotic translation initiation factor 1A X-linked)
- ELF4 (E74 like ETS transcription factor 4)
- ENPP6 (ectonucleotide pyrophosphatase/phosphodiesterase 6)
- GPR158 (G protein-coupled receptor 158)
- GSG1 (germ cell associated 1)
- MRPL17 (mitochondrial ribosomal protein L17)
- STN1 (STN1 subunit of CST complex)
- ZNF451 (zinc finger protein 451)
- ZNF85 (zinc finger protein 85)

Weak evidence from PAR-CLIP, PMID 23592263 (8):
RPS14 PATL1 TSPAN6 C2orf72 DDX4 TRPV2 DCAF15 CCND1

Weak evidence from PAR-CLIP, PMID 24398324 (2):
CDC50B TXNIP

Weak evidence from PAR-CLIP, PMID 27292025 (1):
- LIN54 (lin-54 DREAM MuvB core complex component)

microRNA: hsa-miR-4666a-5p
